MIEF1 (Homo sapiens): relations recorded in Comparative Toxicogenomics Database

MIEF1 is affected by (-)-epigallocatechin 3-gallate [PMID 22079256]; 17beta-estradiol [PMID 23019147]; 2-palmitoylglycerol [PMID 37199045]; 4-phenylbutyric acid [PMID 14583596]; FR900359 [PMID 37730182]; acrolein [PMID 32699268]; alpha-pinene [PMID 32699268]; aristolochic acid A [PMID 33212167]; asbestos [PMID 17297452]; benzo[a]pyrene [PMID 27901495]; bisphenol A [PMID 34186270]; butanal [PMID 26079696]; cadmium atom [PMID 35301059]; copper(II) sulfate [PMID 19549813]; hexadecanoic acid [PMID 28073184]; methotrexate [PMID 24449571]; methyl methanesulfonate [PMID 23649840]; ozone [PMID 32699268]; paracetamol [PMID 21420995, 22230336, 25704631]; pentanal [PMID 26079696]; potassium chromate [PMID 22079256]; volatile organic compound [PMID 32699268].